Artificial intelligence as the missing integrator in heart failure care — from remote monitoring to personalized therapy
Artificial intelligence as the missing integrator in heart failure care — from remote monitoring to personalized therapy. Jacek Kubica, et al. Cardiol J. 2026;33(NA). PMC13170452, F1

Central illustration — artificial intelligence-enabled (AI-enabled) heart failure (HF) pathway from data capture and trajectory detection through triage and supervised recommendations to clinical acceptance, action, and feedback learning
